MNXR115541: endothelin-converting enzyme 1

Reaction: Big endothelin + H2O = Endothelin-1 + C-terminal proteinogenic amino-acid residue
Not balanced or not checked.
Compounds:
- Big endothelin (MNXM16350; chebi:80239)
- H2O (WATER; mnx:WATER), H2O, charge 0, SMILES [H]O[H]
- Endothelin-1 (MNXM17495; sabiorkM:27895), C109H159N25O32S5, charge 0, SMILES CC[C@H](C)[C@H](N=C(O)[C@H](CC(=O)O)N=C(O)[C@H](CC(C)C)N=C(O)[C@H](CC1=CN=CN1)N=C(O)[C@@H]1CSSC[C@H](N)C(O)=N[C@@H](CO)C(O)=N[C@H]2CSSC[C@H](N=C(O)[C@H](CCC(=O)O)N=C(O)[C@H](CCCCN)N=C(O)[C@H](CC(=O)O)N=C(O)[C@H](CCSC)N=C(O)[C@H](CC(C)C)N=C(O)[C@H](CO)N=C(O)[C@H](CO)N=C2O)C(O)=N[C@@H](C(C)C)C(O)=N[C@@H](CC2=CC=C(O)C=C2)C(O)=N[C@@H](CC2=CC=CC=C2)C(O)=N1)C(O)=N[C@H](C(O)=N[C@@H](CC1=CNC2=CC=CC=C12)C(=O)O)[C@@H](C)CC
- C-terminal proteinogenic amino-acid residue (MNXM729060; chebi:90782), C2H2NO2*2, charge -1, SMILES [*]N[C@@H]([*])C(=O)[O-]
EC numbers: 3.4.24.71 (endothelin-converting enzyme 1)

The same reaction in each source database:
- MetaCyc 3.4.24.71-RXN: H2O + big endothelin => endothelin 1 + a peptide
